Ionomycin (part 15 of 18)
Oryctolagus cuniculus, Comparative Toxicogenomics Database, MeSH D015759

- [Tetradecanoylphorbol Acetate co-treated with Ionomycin] results in increased expression of SHCBP1 mRNA (PMID 25613284)
- [Tetradecanoylphorbol Acetate co-treated with Ionomycin] results in decreased expression of SHLD2 mRNA (PMID 25613284)
- [Tetradecanoylphorbol Acetate co-treated with Ionomycin] results in increased expression of SHMT2 mRNA (PMID 25613284)
- [Tetradecanoylphorbol Acetate co-treated with Ionomycin] results in increased expression of SIAH1 mRNA (PMID 25613284)
- [Tetradecanoylphorbol Acetate co-treated with Ionomycin] results in increased expression of SIAH2 mRNA (PMID 25613284)
- [Tetradecanoylphorbol Acetate co-treated with Ionomycin] results in decreased expression of SIDT2 mRNA (PMID 25613284)
- [Tetradecanoylphorbol Acetate co-treated with Ionomycin] results in decreased expression of SIGLEC1 mRNA (PMID 25613284)
- [Tetradecanoylphorbol Acetate co-treated with Ionomycin] results in decreased expression of SIGLEC10 mRNA (PMID 25613284)
- [Tetradecanoylphorbol Acetate co-treated with Ionomycin] results in increased expression of SIGMAR1 mRNA (PMID 25613284)
- [Tetradecanoylphorbol Acetate co-treated with Ionomycin] results in increased expression of SINHCAF mRNA (PMID 25613284)
- [Tetradecanoylphorbol Acetate co-treated with Ionomycin] affects the expression of SIPA1L2 mRNA (PMID 25613284)
- [Tetradecanoylphorbol Acetate co-treated with Ionomycin] results in decreased expression of SIPA1L3 mRNA (PMID 25613284)
- [Tetradecanoylphorbol Acetate co-treated with Ionomycin] results in decreased expression of SIRPB2 mRNA (PMID 25613284)
- [Tetradecanoylphorbol Acetate co-treated with Ionomycin] results in increased expression of SIRT1 mRNA (PMID 25613284)
- [Tetradecanoylphorbol Acetate co-treated with Ionomycin] results in increased expression of SKA1 mRNA (PMID 25613284)
- [Tetradecanoylphorbol Acetate co-treated with Ionomycin] results in increased expression of SKA3 mRNA (PMID 25613284)
- [Tetradecanoylphorbol Acetate co-treated with Ionomycin] results in decreased expression of SKAP2 mRNA (PMID 25613284)
- [Tetradecanoylphorbol Acetate co-treated with Ionomycin] results in increased expression of SLAMF1 mRNA (PMID 25613284)
- [Tetradecanoylphorbol Acetate co-treated with Ionomycin] results in decreased expression of SLAMF6 mRNA (PMID 25613284)
- [Tetradecanoylphorbol Acetate co-treated with Ionomycin] results in increased expression of SLAMF7 mRNA (PMID 25613284)
- [Tetradecanoylphorbol Acetate co-treated with Ionomycin] results in decreased expression of SLC11A2 mRNA (PMID 25613284)
- [Tetradecanoylphorbol Acetate co-treated with Ionomycin] affects the expression of SLC12A3 mRNA (PMID 25613284)
- [Tetradecanoylphorbol Acetate co-treated with Ionomycin] results in decreased expression of SLC15A3 mRNA (PMID 25613284)
- [Tetradecanoylphorbol Acetate co-treated with Ionomycin] results in increased expression of SLC16A1 mRNA (PMID 25613284)
- [Tetradecanoylphorbol Acetate co-treated with Ionomycin] results in increased expression of SLC16A10 mRNA (PMID 25613284)
- [Tetradecanoylphorbol Acetate co-treated with Ionomycin] results in decreased expression of SLC16A13 mRNA (PMID 25613284)
- [Tetradecanoylphorbol Acetate co-treated with Ionomycin] results in decreased expression of SLC16A14 mRNA (PMID 25613284)
- [Tetradecanoylphorbol Acetate co-treated with Ionomycin] results in decreased expression of SLC16A3 mRNA (PMID 25613284)
- [Tetradecanoylphorbol Acetate co-treated with Ionomycin] results in increased expression of SLC16A6 mRNA (PMID 25613284)
- [Tetradecanoylphorbol Acetate co-treated with Ionomycin] results in decreased expression of SLC17A5 mRNA (PMID 25613284)
- [Tetradecanoylphorbol Acetate co-treated with Ionomycin] results in decreased expression of SLC17A9 mRNA (PMID 25613284)
- [Tetradecanoylphorbol Acetate co-treated with Ionomycin] affects the expression of SLC18B1 mRNA (PMID 25613284)
- [Tetradecanoylphorbol Acetate co-treated with Ionomycin] results in increased expression of SLC19A1 mRNA (PMID 25613284)
- [Tetradecanoylphorbol Acetate co-treated with Ionomycin] results in decreased expression of SLC1A2 mRNA (PMID 25613284)
- [Tetradecanoylphorbol Acetate co-treated with Ionomycin] results in increased expression of SLC1A4 mRNA (PMID 25613284)
- [Tetradecanoylphorbol Acetate co-treated with Ionomycin] results in increased expression of SLC1A5 mRNA (PMID 25613284)
- [Tetradecanoylphorbol Acetate co-treated with Ionomycin] results in increased expression of SLC20A1 mRNA (PMID 25613284)
- [Tetradecanoylphorbol Acetate co-treated with Ionomycin] results in decreased expression of SLC22A17 mRNA (PMID 25613284)
- [Tetradecanoylphorbol Acetate co-treated with Ionomycin] results in decreased expression of SLC22A23 mRNA (PMID 25613284)
- [Tetradecanoylphorbol Acetate co-treated with Ionomycin] results in increased expression of SLC22A5 mRNA (PMID 25613284)
- [Tetradecanoylphorbol Acetate co-treated with Ionomycin] results in increased expression of SLC22A6 mRNA (PMID 25613284)
- [Tetradecanoylphorbol Acetate co-treated with Ionomycin] affects the expression of SLC23A2 mRNA (PMID 25613284)
- [Tetradecanoylphorbol Acetate co-treated with Ionomycin] results in decreased expression of SLC24A3 mRNA (PMID 25613284)
- [Tetradecanoylphorbol Acetate co-treated with Ionomycin] results in decreased expression of SLC25A11 mRNA (PMID 25613284)
- [Tetradecanoylphorbol Acetate co-treated with Ionomycin] affects the expression of SLC25A12 mRNA (PMID 25613284)
- [Tetradecanoylphorbol Acetate co-treated with Ionomycin] results in increased expression of SLC25A14 mRNA (PMID 25613284)
- [Tetradecanoylphorbol Acetate co-treated with Ionomycin] results in increased expression of SLC25A16 mRNA (PMID 25613284)
- [Tetradecanoylphorbol Acetate co-treated with Ionomycin] results in decreased expression of SLC25A19 mRNA (PMID 25613284)
- [Tetradecanoylphorbol Acetate co-treated with Ionomycin] results in decreased expression of SLC25A28 mRNA (PMID 25613284)
- [Tetradecanoylphorbol Acetate co-treated with Ionomycin] results in increased expression of SLC25A32 mRNA (PMID 25613284)
- [Tetradecanoylphorbol Acetate co-treated with Ionomycin] results in increased expression of SLC25A33 mRNA (PMID 25613284)
- [Tetradecanoylphorbol Acetate co-treated with Ionomycin] results in increased expression of SLC25A39 mRNA (PMID 25613284)
- [Tetradecanoylphorbol Acetate co-treated with Ionomycin] results in decreased expression of SLC25A44 mRNA (PMID 25613284)
- [Tetradecanoylphorbol Acetate co-treated with Ionomycin] affects the expression of SLC25A46 mRNA (PMID 25613284)
- [Tetradecanoylphorbol Acetate co-treated with Ionomycin] results in decreased expression of SLC27A2 mRNA (PMID 25613284)
- [Tetradecanoylphorbol Acetate co-treated with Ionomycin] results in decreased expression of SLC27A3 mRNA (PMID 25613284)
- [Tetradecanoylphorbol Acetate co-treated with Ionomycin] results in decreased expression of SLC2A1 mRNA (PMID 25613284)
- [Tetradecanoylphorbol Acetate co-treated with Ionomycin] results in increased expression of SLC2A3 mRNA (PMID 25613284)
- [Tetradecanoylphorbol Acetate co-treated with Ionomycin] results in increased expression of SLC30A5 mRNA (PMID 25613284)
- [Tetradecanoylphorbol Acetate co-treated with Ionomycin] results in decreased expression of SLC33A1 mRNA (PMID 25613284)
- [Tetradecanoylphorbol Acetate co-treated with Ionomycin] results in decreased expression of SLC35A2 mRNA (PMID 25613284)
- [Tetradecanoylphorbol Acetate co-treated with Ionomycin] results in decreased expression of SLC35A5 mRNA (PMID 25613284)
- [Tetradecanoylphorbol Acetate co-treated with Ionomycin] results in increased expression of SLC35B2 mRNA (PMID 25613284)
- [Tetradecanoylphorbol Acetate co-treated with Ionomycin] results in decreased expression of SLC35B3 mRNA (PMID 25613284)
- [Tetradecanoylphorbol Acetate co-treated with Ionomycin] results in increased expression of SLC35D1 mRNA (PMID 25613284)
- [Tetradecanoylphorbol Acetate co-treated with Ionomycin] results in decreased expression of SLC35D2 mRNA (PMID 25613284)
- [Tetradecanoylphorbol Acetate co-treated with Ionomycin] results in decreased expression of SLC35F5 mRNA (PMID 25613284)
- [Tetradecanoylphorbol Acetate co-treated with Ionomycin] results in increased expression of SLC35G1 mRNA (PMID 25613284)
- [Tetradecanoylphorbol Acetate co-treated with Ionomycin] affects the expression of SLC35H1 mRNA (PMID 25613284)
- [Tetradecanoylphorbol Acetate co-treated with Ionomycin] results in decreased expression of SLC36A4 mRNA (PMID 25613284)
- [Tetradecanoylphorbol Acetate co-treated with Ionomycin] results in decreased expression of SLC37A2 mRNA (PMID 25613284)
- [Tetradecanoylphorbol Acetate co-treated with Ionomycin] results in increased expression of SLC38A1 mRNA (PMID 25613284)
- [Tetradecanoylphorbol Acetate co-treated with Ionomycin] results in decreased expression of SLC38A12 mRNA (PMID 25613284)
- [Tetradecanoylphorbol Acetate co-treated with Ionomycin] results in increased expression of SLC38A2 mRNA (PMID 25613284)
- [Tetradecanoylphorbol Acetate co-treated with Ionomycin] results in increased expression of SLC38A5 mRNA (PMID 25613284)
- [Tetradecanoylphorbol Acetate co-treated with Ionomycin] results in decreased expression of SLC38A6 mRNA (PMID 25613284)
- [Tetradecanoylphorbol Acetate co-treated with Ionomycin] results in decreased expression of SLC38A9 mRNA (PMID 25613284)
- [Tetradecanoylphorbol Acetate co-treated with Ionomycin] results in decreased expression of SLC39A10 mRNA (PMID 25613284)
- [Tetradecanoylphorbol Acetate co-treated with Ionomycin] results in decreased expression of SLC39A13 mRNA (PMID 25613284)
- [Tetradecanoylphorbol Acetate co-treated with Ionomycin] results in increased expression of SLC39A6 mRNA (PMID 25613284)
- [Tetradecanoylphorbol Acetate co-treated with Ionomycin] affects the expression of SLC39A8 mRNA (PMID 25613284)
- [Tetradecanoylphorbol Acetate co-treated with Ionomycin] affects the expression of SLC3A2 mRNA (PMID 25613284)
- [Tetradecanoylphorbol Acetate co-treated with Ionomycin] results in decreased expression of SLC43A2 mRNA (PMID 25613284)
- [Tetradecanoylphorbol Acetate co-treated with Ionomycin] affects the expression of SLC43A3 mRNA (PMID 25613284)
- [Tetradecanoylphorbol Acetate co-treated with Ionomycin] results in increased expression of SLC44A1 mRNA (PMID 25613284)
- [Tetradecanoylphorbol Acetate co-treated with Ionomycin] results in decreased expression of SLC44A2 mRNA (PMID 25613284)
- [Tetradecanoylphorbol Acetate co-treated with Ionomycin] results in decreased expression of SLC44A4 mRNA (PMID 25613284)
- [Tetradecanoylphorbol Acetate co-treated with Ionomycin] results in decreased expression of SLC46A1 mRNA (PMID 25613284)
- [Tetradecanoylphorbol Acetate co-treated with Ionomycin] results in decreased expression of SLC46A3 mRNA (PMID 25613284)
- [Tetradecanoylphorbol Acetate co-treated with Ionomycin] results in decreased expression of SLC4A11 mRNA (PMID 25613284)
- [Tetradecanoylphorbol Acetate co-treated with Ionomycin] results in increased expression of SLC4A1AP mRNA (PMID 25613284)
- [Tetradecanoylphorbol Acetate co-treated with Ionomycin] results in decreased expression of SLC4A3 mRNA (PMID 25613284)
- [Tetradecanoylphorbol Acetate co-treated with Ionomycin] results in increased expression of SLC4A7 mRNA (PMID 25613284)
- [Tetradecanoylphorbol Acetate co-treated with Ionomycin] results in increased expression of SLC5A3 mRNA (PMID 25613284)
- [Tetradecanoylphorbol Acetate co-treated with Ionomycin] results in increased expression of SLC5A6 mRNA (PMID 25613284)
- [Tetradecanoylphorbol Acetate co-treated with Ionomycin] results in decreased expression of SLC5A9 mRNA (PMID 25613284)
- [Tetradecanoylphorbol Acetate co-treated with Ionomycin] results in decreased expression of SLC66A3 mRNA (PMID 25613284)
- [Tetradecanoylphorbol Acetate co-treated with Ionomycin] results in increased expression of SLC6A12 mRNA (PMID 25613284)
- [Tetradecanoylphorbol Acetate co-treated with Ionomycin] results in decreased expression of SLC6A16 mRNA (PMID 25613284)
- [Tetradecanoylphorbol Acetate co-treated with Ionomycin] results in decreased expression of SLC6A4 mRNA (PMID 25613284)
- [Tetradecanoylphorbol Acetate co-treated with Ionomycin] results in decreased expression of SLC6A5 mRNA (PMID 25613284)
- [Tetradecanoylphorbol Acetate co-treated with Ionomycin] results in increased expression of SLC6A8 mRNA (PMID 25613284)
- [Tetradecanoylphorbol Acetate co-treated with Ionomycin] results in increased expression of SLC71A1 mRNA (PMID 25613284)
- [Tetradecanoylphorbol Acetate co-treated with Ionomycin] results in increased expression of SLC7A1 mRNA (PMID 25613284)
- [Tetradecanoylphorbol Acetate co-treated with Ionomycin] results in decreased expression of SLC7A11 mRNA (PMID 25613284)
- [Tetradecanoylphorbol Acetate co-treated with Ionomycin] results in increased expression of SLC7A3 mRNA (PMID 25613284)
- [Tetradecanoylphorbol Acetate co-treated with Ionomycin] results in increased expression of SLC7A5 mRNA (PMID 25613284)
- [Tetradecanoylphorbol Acetate co-treated with Ionomycin] results in decreased expression of SLC7A7 mRNA (PMID 25613284)
- [Tetradecanoylphorbol Acetate co-treated with Ionomycin] results in increased expression of SLC7A8 mRNA (PMID 25613284)
- [Tetradecanoylphorbol Acetate co-treated with Ionomycin] results in decreased expression of SLC8B1 mRNA (PMID 25613284)
- [Tetradecanoylphorbol Acetate co-treated with Ionomycin] results in decreased expression of SLC9A7 mRNA (PMID 25613284)
- [Tetradecanoylphorbol Acetate co-treated with Ionomycin] results in decreased expression of SLCO2A1 mRNA (PMID 25613284)
- [Tetradecanoylphorbol Acetate co-treated with Ionomycin] results in decreased expression of SLF1 mRNA (PMID 25613284)
- [Tetradecanoylphorbol Acetate co-treated with Ionomycin] results in increased expression of SLK mRNA (PMID 25613284)
- [Tetradecanoylphorbol Acetate co-treated with Ionomycin] results in decreased expression of SLMAP mRNA (PMID 25613284)
- [Tetradecanoylphorbol Acetate co-treated with Ionomycin] results in decreased expression of SLX4 mRNA (PMID 25613284)
- [Tetradecanoylphorbol Acetate co-treated with Ionomycin] results in decreased expression of SMAD6 mRNA (PMID 25613284)
- [Tetradecanoylphorbol Acetate co-treated with Ionomycin] results in increased expression of SMAD7 mRNA (PMID 25613284)
- [Tetradecanoylphorbol Acetate co-treated with Ionomycin] results in decreased expression of SMAGP mRNA (PMID 25613284)
- [Tetradecanoylphorbol Acetate co-treated with Ionomycin] results in decreased expression of SMAP2 mRNA (PMID 25613284)
- [Tetradecanoylphorbol Acetate co-treated with Ionomycin] results in decreased expression of SMARCA2 mRNA (PMID 25613284)
- [Tetradecanoylphorbol Acetate co-treated with Ionomycin] results in increased expression of SMARCA5 mRNA (PMID 25613284)
- [Tetradecanoylphorbol Acetate co-treated with Ionomycin] results in increased expression of SMARCAD1 mRNA (PMID 25613284)
- [Tetradecanoylphorbol Acetate co-treated with Ionomycin] results in decreased expression of SMARCAL1 mRNA (PMID 25613284)
- [Tetradecanoylphorbol Acetate co-treated with Ionomycin] affects the expression of SMC2 mRNA (PMID 25613284)
- [Tetradecanoylphorbol Acetate co-treated with Ionomycin] results in decreased expression of SMC3 mRNA (PMID 25613284)
- [Tetradecanoylphorbol Acetate co-treated with Ionomycin] affects the expression of SMC4 mRNA (PMID 25613284)
- [Tetradecanoylphorbol Acetate co-treated with Ionomycin] results in increased expression of SMC5 mRNA (PMID 25613284)
- [Tetradecanoylphorbol Acetate co-treated with Ionomycin] results in decreased expression of SMC6 mRNA (PMID 25613284)
- [Tetradecanoylphorbol Acetate co-treated with Ionomycin] results in decreased expression of SMCHD1 mRNA (PMID 25613284)
- [Tetradecanoylphorbol Acetate co-treated with Ionomycin] results in increased expression of SMCR8 mRNA (PMID 25613284)
- [Tetradecanoylphorbol Acetate co-treated with Ionomycin] results in increased expression of SMG1 mRNA (PMID 25613284)
- [Tetradecanoylphorbol Acetate co-treated with Ionomycin] results in decreased expression of SMIM13 mRNA (PMID 25613284)
- [Tetradecanoylphorbol Acetate co-treated with Ionomycin] results in decreased expression of SMIM14 mRNA (PMID 25613284)
- [Tetradecanoylphorbol Acetate co-treated with Ionomycin] results in increased expression of SMIM26 mRNA (PMID 25613284)
- [Tetradecanoylphorbol Acetate co-treated with Ionomycin] affects the expression of SMIM8 mRNA (PMID 25613284)
- [Tetradecanoylphorbol Acetate co-treated with Ionomycin] results in increased expression of SMOC1 mRNA (PMID 25613284)
- [Tetradecanoylphorbol Acetate co-treated with Ionomycin] results in increased expression of SMOX mRNA (PMID 25613284)
- [Tetradecanoylphorbol Acetate co-treated with Ionomycin] results in decreased expression of SMPD1 mRNA (PMID 25613284)
- [Tetradecanoylphorbol Acetate co-treated with Ionomycin] results in decreased expression of SMPDL3A mRNA (PMID 25613284)
- [Tetradecanoylphorbol Acetate co-treated with Ionomycin] results in increased expression of SMPDL3B mRNA (PMID 25613284)
- [Tetradecanoylphorbol Acetate co-treated with Ionomycin] results in increased expression of SMS mRNA (PMID 25613284)
- [Tetradecanoylphorbol Acetate co-treated with Ionomycin] results in increased expression of SMU1 mRNA (PMID 25613284)
- [Tetradecanoylphorbol Acetate co-treated with Ionomycin] results in decreased expression of SMURF2 mRNA (PMID 25613284)
- [Tetradecanoylphorbol Acetate co-treated with Ionomycin] results in increased expression of SMYD2 mRNA (PMID 25613284)
- [Tetradecanoylphorbol Acetate co-treated with Ionomycin] results in increased expression of SMYD5 mRNA (PMID 25613284)
- [Tetradecanoylphorbol Acetate co-treated with Ionomycin] results in increased expression of SNAI3 mRNA (PMID 25613284)
- [Tetradecanoylphorbol Acetate co-treated with Ionomycin] results in increased expression of SNAPC1 mRNA (PMID 25613284)
- [Tetradecanoylphorbol Acetate co-treated with Ionomycin] results in increased expression of SNAPC3 mRNA (PMID 25613284)
- [Tetradecanoylphorbol Acetate co-treated with Ionomycin] results in increased expression of SNAPC5 mRNA (PMID 25613284)
- [Tetradecanoylphorbol Acetate co-treated with Ionomycin] results in decreased expression of SNAPIN mRNA (PMID 25613284)
- [Tetradecanoylphorbol Acetate co-treated with Ionomycin] results in increased expression of SNIP1 mRNA (PMID 25613284)
- [Tetradecanoylphorbol Acetate co-treated with Ionomycin] results in decreased expression of SNRK mRNA (PMID 25613284)
- [Tetradecanoylphorbol Acetate co-treated with Ionomycin] results in increased expression of SNRNP27 mRNA (PMID 25613284)
- [Tetradecanoylphorbol Acetate co-treated with Ionomycin] results in increased expression of SNRPA1 mRNA (PMID 25613284)
- [Tetradecanoylphorbol Acetate co-treated with Ionomycin] results in increased expression of SNRPB2 mRNA (PMID 25613284)
- [Tetradecanoylphorbol Acetate co-treated with Ionomycin] results in increased expression of SNRPD3 mRNA (PMID 25613284)
- [Tetradecanoylphorbol Acetate co-treated with Ionomycin] results in increased expression of SNRPE mRNA (PMID 25613284)
- [Tetradecanoylphorbol Acetate co-treated with Ionomycin] results in increased expression of SNRPF mRNA (PMID 25613284)
- [Tetradecanoylphorbol Acetate co-treated with Ionomycin] results in decreased expression of SNRPN mRNA (PMID 25613284)
- [Tetradecanoylphorbol Acetate co-treated with Ionomycin] results in increased expression of SNTB2 mRNA (PMID 25613284)
- [Tetradecanoylphorbol Acetate co-treated with Ionomycin] results in increased expression of SNX1 mRNA (PMID 25613284)
- [Tetradecanoylphorbol Acetate co-treated with Ionomycin] affects the expression of SNX10 mRNA (PMID 25613284)
- [Tetradecanoylphorbol Acetate co-treated with Ionomycin] results in decreased expression of SNX11 mRNA (PMID 25613284)
- [Tetradecanoylphorbol Acetate co-treated with Ionomycin] results in decreased expression of SNX15 mRNA (PMID 25613284)
- [Tetradecanoylphorbol Acetate co-treated with Ionomycin] results in decreased expression of SNX17 mRNA (PMID 25613284)
- [Tetradecanoylphorbol Acetate co-treated with Ionomycin] results in decreased expression of SNX18 mRNA (PMID 25613284)
- [Tetradecanoylphorbol Acetate co-treated with Ionomycin] results in decreased expression of SNX2 mRNA (PMID 25613284)
- [Tetradecanoylphorbol Acetate co-treated with Ionomycin] results in decreased expression of SNX20 mRNA (PMID 25613284)
- [Tetradecanoylphorbol Acetate co-treated with Ionomycin] results in decreased expression of SNX21 mRNA (PMID 25613284)
- [Tetradecanoylphorbol Acetate co-treated with Ionomycin] results in decreased expression of SNX24 mRNA (PMID 25613284)
- [Tetradecanoylphorbol Acetate co-treated with Ionomycin] results in decreased expression of SNX27 mRNA (PMID 25613284)
- [Tetradecanoylphorbol Acetate co-treated with Ionomycin] results in decreased expression of SNX29 mRNA (PMID 25613284)
- [Tetradecanoylphorbol Acetate co-treated with Ionomycin] results in decreased expression of SNX3 mRNA (PMID 25613284)
- [Tetradecanoylphorbol Acetate co-treated with Ionomycin] results in decreased expression of SNX30 mRNA (PMID 25613284)
- [Tetradecanoylphorbol Acetate co-treated with Ionomycin] results in decreased expression of SNX4 mRNA (PMID 25613284)
- [Tetradecanoylphorbol Acetate co-treated with Ionomycin] results in increased expression of SNX8 mRNA (PMID 25613284)
- [Tetradecanoylphorbol Acetate co-treated with Ionomycin] results in increased expression of SNX9 mRNA (PMID 25613284)
- [Tetradecanoylphorbol Acetate co-treated with Ionomycin] results in increased expression of SOAT1 mRNA (PMID 25613284)
- [Tetradecanoylphorbol Acetate co-treated with Ionomycin] results in decreased expression of SOAT2 mRNA (PMID 25613284)
- [Tetradecanoylphorbol Acetate co-treated with Ionomycin] results in increased expression of SOCS1 mRNA (PMID 25613284)
- [Tetradecanoylphorbol Acetate co-treated with Ionomycin] results in increased expression of SOCS3 mRNA (PMID 25613284)
- [Tetradecanoylphorbol Acetate co-treated with Ionomycin] results in increased expression of SOCS4 mRNA (PMID 25613284)
- [Tetradecanoylphorbol Acetate co-treated with Ionomycin] results in decreased expression of SOCS5 mRNA (PMID 25613284)
- [Tetradecanoylphorbol Acetate co-treated with Ionomycin] results in decreased expression of SOCS6 mRNA (PMID 25613284)
- [Tetradecanoylphorbol Acetate co-treated with Ionomycin] results in increased expression of SOD-2 mRNA (PMID 25613284)
- [Tetradecanoylphorbol Acetate co-treated with Ionomycin] results in increased expression of SOD2 mRNA (PMID 25613284)
- [Tetradecanoylphorbol Acetate co-treated with Ionomycin] results in decreased expression of SORBS3 mRNA (PMID 25613284)
- [Tetradecanoylphorbol Acetate co-treated with Ionomycin] results in decreased expression of SORD mRNA (PMID 25613284)
- [Tetradecanoylphorbol Acetate co-treated with Ionomycin] results in decreased expression of SORL1 mRNA (PMID 25613284)
- [Tetradecanoylphorbol Acetate co-treated with Ionomycin] results in increased expression of SOWAHC mRNA (PMID 25613284)
- [Tetradecanoylphorbol Acetate co-treated with Ionomycin] results in decreased expression of SP1 mRNA (PMID 25613284)
- [Tetradecanoylphorbol Acetate co-treated with Ionomycin] results in decreased expression of SP100 mRNA (PMID 25613284)
- [Tetradecanoylphorbol Acetate co-treated with Ionomycin] results in decreased expression of SP110 mRNA (PMID 25613284)
- [Tetradecanoylphorbol Acetate co-treated with Ionomycin] affects the expression of SPA17 mRNA (PMID 25613284)
- [Tetradecanoylphorbol Acetate co-treated with Ionomycin] results in increased expression of SPAG1 mRNA (PMID 25613284)
- [Tetradecanoylphorbol Acetate co-treated with Ionomycin] affects the expression of SPAG5 mRNA (PMID 25613284)
- [Tetradecanoylphorbol Acetate co-treated with Ionomycin] results in decreased expression of SPAG6 mRNA (PMID 25613284)
- [Tetradecanoylphorbol Acetate co-treated with Ionomycin] affects the expression of SPAG9 mRNA (PMID 25613284)
- [Tetradecanoylphorbol Acetate co-treated with Ionomycin] affects the expression of SPARC mRNA (PMID 25613284)
- [Tetradecanoylphorbol Acetate co-treated with Ionomycin] results in decreased expression of SPATA6 mRNA (PMID 25613284)
- [Tetradecanoylphorbol Acetate co-treated with Ionomycin] affects the expression of SPATA7 mRNA (PMID 25613284)
- [Tetradecanoylphorbol Acetate co-treated with Ionomycin] affects the expression of SPATS2 mRNA (PMID 25613284)
- [Tetradecanoylphorbol Acetate co-treated with Ionomycin] results in increased expression of SPCS1 mRNA (PMID 25613284)
- [Tetradecanoylphorbol Acetate co-treated with Ionomycin] results in increased expression of SPCS3 mRNA (PMID 25613284)
- [Tetradecanoylphorbol Acetate co-treated with Ionomycin] results in increased expression of SPDL1 mRNA (PMID 25613284)
- [Tetradecanoylphorbol Acetate co-treated with Ionomycin] results in decreased expression of SPECC1 mRNA (PMID 25613284)
- [Tetradecanoylphorbol Acetate co-treated with Ionomycin] results in decreased expression of SPHK1 mRNA (PMID 25613284)
- [Tetradecanoylphorbol Acetate co-treated with Ionomycin] results in decreased expression of SPI1 mRNA (PMID 25613284)
- [Tetradecanoylphorbol Acetate co-treated with Ionomycin] results in decreased expression of SPIB mRNA (PMID 25613284)
- [Tetradecanoylphorbol Acetate co-treated with Ionomycin] results in increased expression of SPIRE1 mRNA (PMID 25613284)
- [Tetradecanoylphorbol Acetate co-treated with Ionomycin] results in increased expression of SPIRE2 mRNA (PMID 25613284)
- [Tetradecanoylphorbol Acetate co-treated with Ionomycin] results in increased expression of SPN mRNA (PMID 25613284)
- [Tetradecanoylphorbol Acetate co-treated with Ionomycin] results in decreased expression of SPNS3 mRNA (PMID 25613284)
- [Tetradecanoylphorbol Acetate co-treated with Ionomycin] results in decreased expression of SPOP mRNA (PMID 25613284)
- [Tetradecanoylphorbol Acetate co-treated with Ionomycin] results in decreased expression of SPOPL mRNA (PMID 25613284)
- [Tetradecanoylphorbol Acetate co-treated with Ionomycin] results in increased expression of SPP1 mRNA (PMID 25613284)
- [Tetradecanoylphorbol Acetate co-treated with Ionomycin] results in decreased expression of SPPL2A mRNA (PMID 25613284)
- [Tetradecanoylphorbol Acetate co-treated with Ionomycin] affects the expression of SPRED1 mRNA (PMID 25613284)
- [Tetradecanoylphorbol Acetate co-treated with Ionomycin] results in increased expression of SPRED2 mRNA (PMID 25613284)
- [Tetradecanoylphorbol Acetate co-treated with Ionomycin] results in increased expression of SPRY1 mRNA (PMID 25613284)
- [Tetradecanoylphorbol Acetate co-treated with Ionomycin] results in decreased expression of SPTBN1 mRNA (PMID 25613284)
- [Tetradecanoylphorbol Acetate co-treated with Ionomycin] results in increased expression of SPTBN4 mRNA (PMID 25613284)
- [Tetradecanoylphorbol Acetate co-treated with Ionomycin] results in decreased expression of SPTLC2 mRNA (PMID 25613284)
- [Tetradecanoylphorbol Acetate co-treated with Ionomycin] results in increased expression of SPTSSA mRNA (PMID 25613284)
- [Tetradecanoylphorbol Acetate co-treated with Ionomycin] results in decreased expression of SPTY2D1 mRNA (PMID 25613284)
- [Tetradecanoylphorbol Acetate co-treated with Ionomycin] results in increased expression of SQLE mRNA (PMID 25613284)
- [Tetradecanoylphorbol Acetate co-treated with Ionomycin] results in decreased expression of SQOR mRNA (PMID 25613284)
- [Tetradecanoylphorbol Acetate co-treated with Ionomycin] affects the expression of SQSTM1 mRNA (PMID 25613284)
- [Tetradecanoylphorbol Acetate co-treated with Ionomycin] results in increased expression of SRBD1 mRNA (PMID 25613284)
- [Tetradecanoylphorbol Acetate co-treated with Ionomycin] results in decreased expression of SRC mRNA (PMID 25613284)
- [Tetradecanoylphorbol Acetate co-treated with Ionomycin] results in increased expression of SRD5A1 mRNA (PMID 25613284)
- [Tetradecanoylphorbol Acetate co-treated with Ionomycin] results in increased expression of SREK1 mRNA (PMID 25613284)
- [Tetradecanoylphorbol Acetate co-treated with Ionomycin] results in increased expression of SREK1IP1 mRNA (PMID 25613284)
- [Tetradecanoylphorbol Acetate co-treated with Ionomycin] results in decreased expression of SRGAP2 mRNA (PMID 25613284)
- [Tetradecanoylphorbol Acetate co-treated with Ionomycin] results in increased expression of SRGN mRNA (PMID 25613284)
- [Tetradecanoylphorbol Acetate co-treated with Ionomycin] results in decreased expression of SRI mRNA (PMID 25613284)
- [Tetradecanoylphorbol Acetate co-treated with Ionomycin] results in decreased expression of SRP14 mRNA (PMID 25613284)
- [Tetradecanoylphorbol Acetate co-treated with Ionomycin] results in increased expression of SRP9 mRNA (PMID 25613284)
- [Tetradecanoylphorbol Acetate co-treated with Ionomycin] results in increased expression of SRPK1 mRNA (PMID 25613284)
- [Tetradecanoylphorbol Acetate co-treated with Ionomycin] results in decreased expression of SRPRA mRNA (PMID 25613284)
- [Tetradecanoylphorbol Acetate co-treated with Ionomycin] results in increased expression of SRR mRNA (PMID 25613284)
- [Tetradecanoylphorbol Acetate co-treated with Ionomycin] results in increased expression of SRRD mRNA (PMID 25613284)
- [Tetradecanoylphorbol Acetate co-treated with Ionomycin] results in increased expression of SRRM1 mRNA (PMID 25613284)
- [Tetradecanoylphorbol Acetate co-treated with Ionomycin] results in increased expression of SRSF1 mRNA (PMID 25613284)
- [Tetradecanoylphorbol Acetate co-treated with Ionomycin] results in increased expression of SRSF10 mRNA (PMID 25613284)
